POU4F2 (POU class 4 homeobox 2)
Signalling relations curated in SPIKE. Organism: Homo sapiens.

- Upstream: MIR23A inhibits (-) POU4F2 [Lewis 2003, PMID 14697198]